O-antigen biosynthesis
Source: PANTHER, through Pathway Commons. Organism: Homo sapiens.
Genes (3): GFPT1, GFPT2, TGDS
Small molecules (14): N-acetyl-alpha-D-glucosamine 1-phosphate; TTP; UDP-D-galactose; UDP-N-acetyl-alpha-D-glucosamine; UDP-alpha-D-galactofuranose; UTP(4-); acetyl-CoA; aldehydo-D-glucosamine 6-phosphate; coenzyme A; dTDP-4-dehydro-6-deoxy-alpha-D-glucose; dTDP-alpha-D-glucose; glutamate(2-); glutamine; keto-D-fructose 6-phosphate
Pathway Commons derived these pairs by rule from the database's reactions. Any PMIDs belong to those reactions, and may not test the pair.

Relations between its molecules:
dTDP-alpha-D-glucose is consumed under control of TGDS.
Each of keto-D-fructose 6-phosphate, glutamine is consumed under control of GFPT1, GFPT2.
acetyl-CoA is used to produce N-acetyl-alpha-D-glucosamine 1-phosphate, coenzyme A.
dTDP-alpha-D-glucose is used to produce dTDP-4-dehydro-6-deoxy-alpha-D-glucose.
Each of keto-D-fructose 6-phosphate, glutamine is used to produce aldehydo-D-glucosamine 6-phosphate, glutamate(2-).
Each of N-acetyl-alpha-D-glucosamine 1-phosphate, UTP(4-) is used to produce UDP-N-acetyl-alpha-D-glucosamine.
UDP-D-galactose is used to produce UDP-alpha-D-galactofuranose.
TTP is used to produce dTDP-alpha-D-glucose.
Each of GFPT1, GFPT2 controls production of aldehydo-D-glucosamine 6-phosphate, glutamate(2-).
TGDS controls production of dTDP-4-dehydro-6-deoxy-alpha-D-glucose.
keto-D-fructose 6-phosphate reacts with glutamine.
N-acetyl-alpha-D-glucosamine 1-phosphate reacts with UTP(4-).